A KEGG ortholog group

Pathways
  Fanconi anemia pathway (map03460)

This ortholog is DNA polymerase zeta.
KEGG ortholog K03508
Symbol: POLZ2, rev7
EC: 2.7.7.7

Genes in model organisms
  Saccharomyces cerevisiae (budding yeast): REV7
